MNXR121187: reaction in the MetaNetX namespace

Reaction: lactose + an alpha-D-galactoside = an alcohol + alpha-D-Gal-(1->4)-beta-D-Gal-(1->4)-D-Glc
Not balanced or not checked.
Compounds:
- lactose (MNXM1104432; chebi:17716), C12H22O11, charge 0, SMILES OC[C@H]1O[C@@H](O[C@H]2[C@H](O)[C@@H](O)C(O)O[C@@H]2CO)[C@H](O)[C@@H](O)[C@H]1O
- an alpha-D-galactoside (MNXM41032; chebi:46953), C6H11O6*, charge 0, SMILES [*]O[C@H]1O[C@H](CO)[C@H](O)[C@H](O)[C@H]1O
- an alcohol (MNXM730846; metacycM:Alcohols), H4O*, charge 0, SMILES [H]O[*]([H])([H])[H]
- alpha-D-Gal-(1->4)-beta-D-Gal-(1->4)-D-Glc (MNXM735648; chebi:60948), C18H32O16, charge 0, SMILES OC[C@H]1O[C@H](O[C@@H]2[C@H](O)[C@@H](O)[C@H](O[C@H]3[C@H](O)[C@@H](O)C(O)O[C@@H]3CO)O[C@@H]2CO)[C@H](O)[C@@H](O)[C@H]1O
EC numbers: 2.4.1

The same reaction in each source database:
- MetaCyc RXN-17829: an alpha-D-galactoside + lactose <=> globotriose + an alcohol
